CTP biosynthesis via de novo pathway in Bacillus cereus (strain ATCC 10987 / NRS 248)

Class: Pyrimidine metabolism

Sub-pathway: CTP from UDP
Step 2 of 2: CTP synthase, gene pyrG (BCE_5468), UniProt Q72XB0, EC 6.3.4.2
  UTP + L-glutamine + ATP + H2O = CTP + L-glutamate + ADP + phosphate + 2 H(+) [RHEA:26426]
  L-glutamine + H2O = L-glutamate + NH4(+) [RHEA:15889]
  UTP + NH4(+) + ATP = CTP + ADP + phosphate + 2 H(+) [RHEA:16597]
  Regulation: Allosterically activated by GTP, when glutamine is the substrate; GTP has no effect on the reaction when ammonia is the substrate. The allosteric effector GTP functions by stabilizing the protein conformation that binds the tetrahedral intermediate(s) formed during glutamine hydrolysis. Inhibited by the product CTP, via allosteric rather than competitive inhibition.
  Evidence for the pathway: by sequence model
